Reaction: (2E,5S,6E,8E,10E)-1-aminododeca-2,6,8,10-tetraen-5-ol:pyruvate aminotransferase
KEGG reaction R12343

Equation:
(2E,5S,6E,8E,10E)-1-Aminododeca-2,6,8,10-tetraen-5-ol + Pyruvate <=> (2E,5S,6E,8E,10E)-5-Hydroxydodeca-2,6,8,10-tetraenal + L-Alanine

Compounds:
Pyruvate (C00022, C3H4O3)
L-Alanine (C00041, C3H7NO2)
(2E,5S,6E,8E,10E)-5-Hydroxydodeca-2,6,8,10-tetraenal (C22087, C12H16O2)
(2E,5S,6E,8E,10E)-1-Aminododeca-2,6,8,10-tetraen-5-ol (C22091, C12H19NO)

Substrate-product pairs:
(2E,5S,6E,8E,10E)-5-Hydroxydodeca-2,6,8,10-tetraenal / (2E,5S,6E,8E,10E)-1-Aminododeca-2,6,8,10-tetraen-5-ol (RC03583)

Enzymes:
5-hydroxydodecatetraenal 1-aminotransferase (EC 2.6.1.115)

Orthologs:
5-hydroxydodecatetraenal 1-aminotransferase (cpkG, K23397)
